MNXR192376: UDP-glucose:curcumin-monoglucoside glucosyltransferase

Reaction: UDP + Curcumin diglucoside + H(+) = UDP-alpha-D-glucose + Curcumin monoglucoside
Mass and charge balanced.
EC numbers: 2.4.1; 2.4.1.-

The same reaction in each source database:
- KEGG R08814 (UDP-glucose:curcumin-monoglucoside glucosyltransferase): Curcumin monoglucoside + UDP-glucose <=> Curcumin diglucoside + UDP
- MetaCyc RXN-7063: UDP-alpha-D-glucose + curcumin monoglucoside => H+ + curcumin diglucoside + UDP
- ModelSEED rxn14103 (UDP-glucose:curcumin-monoglucoside glucosyltransferase; R08814): UDP-glucose + Curcumin monoglucoside = UDP + Curcumin diglucoside
- ModelSEED rxn24231 (RXN-7063.c): Curcumin monoglucoside + UDP-GLUCOSE = UDP + Curcumin diglucoside
